UDP-glucose:isoflavone 7-O-beta-D-glucosyltransferase
KEGG reaction R07718

Equation:
Glycitein + UDP-glucose <=> Glycitin + UDP

Compounds:
UDP (C00015, C9H14N2O12P2)
UDP-glucose (C00029, C15H24N2O17P2)
Glycitein (C14536, C16H12O5)
Glycitin (C16195, C22H22O10)

Substrate-product pairs:
UDP / UDP-glucose (RC00005)
Glycitein / Glycitin (RC00171)

Pathways:
Isoflavonoid biosynthesis (map00943)

Enzymes:
isoflavone 7-O-glucosyltransferase (EC 2.4.1.170)

Orthologs:
isoflavone 7-O-glucosyltransferase (IF7GT, K13263)
